EC 3.5.1.69: glycosphingolipid deacylase

Other names: glycosphingolipid ceramide deacylase
Class: Hydrolases (EC 3.-.-.-) > Acting on carbon-nitrogen bonds, other than peptide bonds (EC 3.5.-.-) > In linear amides (EC 3.5.1.-)
Reaction catalysed:
- Hydrolysis of gangliosides and neutral glycosphingolipids, releasing fatty acids to form the lyso-derivatives
Comments:
- Does not act on sphingolipids such as ceramide.
- Not identical with EC 3.5.1.23.
